Organism: Homo sapiens
Source: PhosphoSitePlus regulatory sites

Modified sites with a known effect (2):
- Y1363 phosphorylation: AIEPKVPyTPLLSQP | domain Neogenin_C | function: molecular association, regulation | protein binding: RASA1 (induced); Lck (induced); Fyn (induced) | PMID 18253061; 26710849
- Y1420 phosphorylation: TEDSANVyEQDDLSE | domain Neogenin_C | function: molecular association, regulation | protein binding: RASA1 (induced); Lck (induced); Fyn (induced) | PMID 18253061; 26710849

Protein: DCC (DCC netrin 1 receptor)
Protein type: Immunoglobulin superfamily; Membrane protein, integral; Receptor, misc.; Tumor suppressor
UniProt: P43146
